The proposed MoA of COL + CAS that ensures loss of cell viability
Colistin enhances caspofungin antifungal efficacy against Aspergillus fumigatus by modulating calcium homeostasis and stress responses. Laura Garcia Carnero, et al. Nat Commun. 2025;16(NA). PMC12214536, F9

In calcium-repleted conditions (left panel), calcium channels and transporters allow calcium transport into the cytoplasm, activating calcium sensors, like calmodulin (CaM), that bind to the regulatory subunit of calcineurin (CnaB), releasing the phosphatase activity of the catalytic subunit of calcineurin (CnaA). CnaA dephosphorylates the transcription factor CrzA that is translocated to the nucleus, turning on (+) the expression of the vacuolar calcium transporter-encoding gene pmcA-C and the vacuolar Ca2+/H+ exchanger-encoding gene vcxA to avoid the excessive vacuolar storage of calcium and genes for stress responses and cell wall modifications. The cell wall integrity pathway comprises PkcA (protein kinase C), the mitogen-activated kinases (MAPK), MAPKKK (Bck1), MAPKK (Mkk2), and MAPK (MpkA), which are functionally and sequentially phosphorylated, allowing the phosphorylation and activation of RlmA transcription factor in the nucleus (+ sign). Active RlmA enables the transcription of enzymes responsible for the biosynthesis and/or remodeling of the cell wall (not shown in the Figure). One of them is α-glucan synthase 1 (not shown), which was used as a proxy for the RlmA-regulated network in the luciferase reporter assays. Another possible candidate is fks1, which encodes the β-1,3-glucan synthase, the enzyme responsible for the biosynthesis of β−1,3-glucan, the main polysaccharide in the A. fumigatus cell wall. and the molecular target of CAS. Mitochondria are intact and functional during these processes. Calcium-limited conditions (right panel) are induced promptly upon exposure of the cells to COL + CAS. Non-competitive inhibition of Fks1 imposed by CAS inhibition results in a decrease in the β−1,3-glucan content in the cell wall. The lack of this polysaccharide weakens the cell wall and increases the impact of osmotic pressure, disrupting the plasma membrane integrity pathway. Combination of COL + CAS inhibits PkcA signaling and impairment of RlmA output. The transcription factor SltA plays a dual role in maintaining calcium homeostasis under calcium-limited conditions. A. fumigatus SltA transcription factor is activated upon a proteolysis modification that depends on SltB, a chymotrypsin-like serine protease. It is currently unknown how SltB is regulated (question mark). SltA represses the expression and nuclear localization of CrzA, probably by affecting the activity of calcineurin, decreasing the expression and activity of calcium channels and transporters in the cell membrane (- sign). SltA regulates the expression of pmcA, pmcB, vcxA, and the Golgi calcium transporter-encoding gene pmrA by directly binding to the conserved AGGCA motif in their promoter regions. SltA can regulate the expression of pmcC and the mitochondrial calcium transporter-encoding gene mcuA in an indirect manner (not shown). The combination of COL + CAS impairs the function of CWI, plasma membrane integrity, and SltA, resulting in a cell death process through a combination of calcium starvation, increased leakage of cytoplasmic contents, and non-functional mitochondria due to enhanced fragmentation. The figure was created using the software Affinity Designer 2 (version 2.6.2)

Text mining of the figure suggests these Homo sapiens genes: PRKCA, MAP2K2, VCX3A, CSE1L, CTNND1, BCAR1, TMX2-CTNND1
